AMP biosynthesis via de novo pathway in Syntrophobacter fumaroxidans (strain DSM 10017 / MPOB)

Class: Purine metabolism

Sub-pathway: AMP from IMP
Step 1 of 2: Adenylosuccinate synthetase, gene purA (Sfum_1271), UniProt A0LHR1, EC 6.3.4.4
  IMP + L-aspartate + GTP = N(6)-(1,2-dicarboxyethyl)-AMP + GDP + phosphate + 2 H(+) [RHEA:15753]
  Cofactors: Mg(2+)
  Location: Cytoplasm
  Evidence for the pathway: by sequence model
